Category: Cytosol;Mid piece;Principal piece
Organism: Homo sapiens
Source: HPA subcellular, main location

Members (2):
- CPLANE1, PRSS21